Torres2019 - Contextualized P. pastoris GSMM under glucose growth and various oxygenation levels (BioModels MODEL1910040001): Transport, Extracellular
Organism: Komagataella pastoris
171 reactions and 60 genes.

reaction | equation | compartment | EC | gene rule | PMID
2-hydroxybutyrate cotransport with proton | H+ [extracellular space] + 2-Hydroxybutyrate [extracellular space] <-> H+ [cytosol] + 2-Hydroxybutyrate [cytosol] | several | - | - | -
8-Amino-7-oxononanoate reversible transport via proton symport | H+ [extracellular space] + 8-Amino-7-oxononanoate [extracellular space] <-> H+ [cytosol] + 8-Amino-7-oxononanoate [cytosol] | several | - | - | -
D-arabinose reversible transport | D-Arabinose [extracellular space] <-> D-Arabinose [cytosol] | several | - | - | -
7,8-Diaminononanoate reversible transport via proton symport | H+ [extracellular space] + 7,8-Diaminononanoate [extracellular space] <-> H+ [cytosol] + 7,8-Diaminononanoate [cytosol] | several | - | - | -
potassium transport in via proton symport | H+ [extracellular space] + potassium [extracellular space] <-> H+ [cytosol] + potassium [cytosol] | several | - | - | -
melibiose transport in via symport | H+ [extracellular space] + Melibiose [extracellular space] -> H+ [cytosol] + Melibiose [cytosol] | several | - | - | -
sucrose transport in via proton symport | H+ [extracellular space] + Sucrose [extracellular space] -> H+ [cytosol] + Sucrose [cytosol] | several | - | - | -
2-methylbutyl transport (extracellular) | 2-methylbutyl acetate [cytosol] -> 2-methylbutyl acetate [extracellular space] | several | - | - | -
Acetyl-CoA:alcohol O-acetyltransferase | ethylacetate [cytosol] -> ethylacetate [extracellular space] | several | - | - | -
Isoamyl acetate transport | Isoamyl acetate [cytosol] -> Isoamyl acetate [extracellular space] | several | - | - | -
isobutyl acetate transport | isobutyl acetate [cytosol] -> isobutyl acetate [extracellular space] | several | - | - | -
Phenethyl acetate transport | Phenethyl acetate [cytosol] -> Phenethyl acetate [extracellular space] | several | - | - | -
Taurine transport | Taurine [cytosol] <-> Taurine [extracellular space] | several | - | - | -
5-Aminolevulinate transport in via proton symport | H+ [extracellular space] + 5-Aminolevulinate [extracellular space] -> H+ [cytosol] + 5-Aminolevulinate [cytosol] | several | - | - | -
4-aminobutyrate reversible transport in via proton symport | H+ [extracellular space] + 4-Aminobutanoate [extracellular space] <-> H+ [cytosol] + 4-Aminobutanoate [cytosol] | several | - | COBRAProtein88 or COBRAProtein89 | -
citrate reversible transport via symport | H+ [extracellular space] + Citrate [extracellular space] <-> H+ [cytosol] + Citrate [cytosol] | several | - | - | -
Octadecynoate (n-C18:2) transport in via uniport | octadecadienoate [extracellular space] -> octadecadienoate [cytosol] | several | - | - | -
PAP reversible uniport | Adenosine 3',5'-bisphosphate [extracellular space] <-> Adenosine 3',5'-bisphosphate [cytosol] | several | - | - | -
D-alanine reversible transport via proton symport | H+ [extracellular space] + D-Alanine [extracellular space] <-> H+ [cytosol] + D-Alanine [cytosol] | several | - | - | -
episterol reversible transport | episterol [extracellular space] <-> episterol [cytosol] | several | - | COBRAProtein110 | -
D-phenylalanine reversible transport via proton symport | H+ [extracellular space] + D-Phenylalanine [extracellular space] <-> H+ [cytosol] + D-Phenylalanine [cytosol] | several | - | - | -
acetaldehyde reversible transport | Acetaldehyde [extracellular space] <-> Acetaldehyde [cytosol] | several | - | - | -
acetate reversible transport via proton symport | H+ [extracellular space] + Acetate [extracellular space] -> H+ [cytosol] + Acetate [cytosol] | several | - | COBRAProtein118 | - Closed in the default model.
acetate transporter | Acetate [extracellular space] <-> Acetate [cytosol] | several | - | COBRAProtein1008 | -
adenine transport in via proton symport | H+ [extracellular space] + Adenine [extracellular space] -> H+ [cytosol] + Adenine [cytosol] | several | - | COBRAProtein119 or COBRAProtein120 | -
adenosine transport in via proton symport | H+ [extracellular space] + Adenosine [extracellular space] -> H+ [cytosol] + Adenosine [cytosol] | several | - | COBRAProtein123 | -
L-alanine reversible transport via proton symport | H+ [extracellular space] + L-Alanine [extracellular space] <-> H+ [cytosol] + L-Alanine [cytosol] | several | - | COBRAProtein131 or COBRAProtein129 or COBRAProtein88 or COBRAProtein128 or COBRAProtein130 | -
allantoate irreversible uniport | Allantoate [extracellular space] -> Allantoate [cytosol] | several | - | COBRAProtein137 | -
S-adenosyl-L-methionine transport in via proton symport | H+ [extracellular space] + S-Adenosyl-L-methionine [extracellular space] -> H+ [cytosol] + S-Adenosyl-L-methionine [cytosol] | several | - | COBRAProtein138 | -
L-arabinoase extracellular transport | L-Arabinose [extracellular space] <-> L-Arabinose [cytosol] | several | - | - | -
L-arganine reversible transport via proton symport | H+ [extracellular space] + L-Arginine [extracellular space] <-> H+ [cytosol] + L-Arginine [cytosol] | several | - | COBRAProtein143 or COBRAProtein128 | -
L-asparagine reversible transport via proton symport | H+ [cytosol] + L-Asparagine [cytosol] -> L-Asparagine [extracellular space] + H+ [extracellular space] | several | - | COBRAProtein131 or COBRAProtein129 or COBRAProtein138 or COBRAProtein128 | -
L-aspartate reversible transport via proton symport | L-Aspartate [extracellular space] + H+ [extracellular space] -> H+ [cytosol] + L-Aspartate [cytosol] | several | - | COBRAProtein131 or COBRAProtein143 or COBRAProtein128 or COBRAProtein130 | -
ATPase, cytosolic | H2O [cytosol] + ATP [cytosol] -> Phosphate [cytosol] + ADP [cytosol] + H+ [extracellular space] | several | 3.6.3.6 | COBRAProtein148 | -
Biotin uptake | H+ [extracellular space] + Biotin [extracellular space] -> H+ [cytosol] + Biotin [cytosol] | several | - | COBRAProtein163 | -
choline transport via proton symport | H+ [extracellular space] + Choline [extracellular space] -> H+ [cytosol] + Choline [cytosol] | several | - | COBRAProtein89 | -
L-carnitine reversible transport | Carnitine [extracellular space] <-> Carnitine [cytosol] | several | - | COBRAProtein166 | -
cytosine transport in via proton symport | H+ [extracellular space] + Cytosine [extracellular space] -> H+ [cytosol] + Cytosine [cytosol] | several | - | COBRAProtein119 or COBRAProtein120 | -
L-cysteine reversible transport via proton symport | H+ [extracellular space] + L-Cysteine [extracellular space] <-> H+ [cytosol] + L-Cysteine [cytosol] | several | - | COBRAProtein129 or COBRAProtein138 or COBRAProtein128 | -
cytidine transport in via proton symport | H+ [extracellular space] + Cytidine [extracellular space] -> H+ [cytosol] + Cytidine [cytosol] | several | - | COBRAProtein123 | -
deoxyadenosine transport in via proton symport | H+ [extracellular space] + Deoxyadenosine [extracellular space] -> H+ [cytosol] + Deoxyadenosine [cytosol] | several | - | - | -
deoxycytidine transport in via proton symport | H+ [extracellular space] + Deoxycytidine [extracellular space] -> H+ [cytosol] + Deoxycytidine [cytosol] | several | - | - | -
deoxyguanosine transport in via proton symport | H+ [extracellular space] + Deoxyguanosine [extracellular space] -> H+ [cytosol] + Deoxyguanosine [cytosol] | several | - | - | -
deoxyinosine transport in via proton symport | H+ [extracellular space] + Deoxyinosine [extracellular space] -> H+ [cytosol] + Deoxyinosine [cytosol] | several | - | - | -
dTTP reversible uniport | dTTP [extracellular space] <-> dTTP [cytosol] | several | - | - | -
deoxyuridine transport in via proton symport | H+ [extracellular space] + Deoxyuridine [extracellular space] -> H+ [cytosol] + Deoxyuridine [cytosol] | several | - | - | -
ergosterol reversible transport | Ergosterol [extracellular space] <-> Ergosterol [cytosol] | several | - | COBRAProtein110 | -
ethanolamine transport via diffusion (extracellular) | Ethanolamine [extracellular space] <-> Ethanolamine [cytosol] | several | - | - | -
D-fructose transport in via proton symport | H+ [extracellular space] + D-Fructose [extracellular space] -> H+ [cytosol] + D-Fructose [cytosol] | several | - | COBRAProtein184 | -
fumarate reversible transport via symport | H+ [extracellular space] + Fumarate [extracellular space] <-> H+ [cytosol] + Fumarate [cytosol] | several | - | - | -
glycero-3-phosphocholine transport (extracellular to cytosol) | sn-glycero-3-Phosphocholine [extracellular space] <-> sn-glycero-3-Phosphocholine [cytosol] | several | - | COBRAProtein185 | -
D-galactose transport in via proton symport | H+ [extracellular space] + D-Galactose [extracellular space] -> H+ [cytosol] + D-Galactose [cytosol] | several | - | COBRAProtein184 or COBRAProtein189 | -
D-glucosamine 6-phosphate reversible uniport | D-Glucosamine 6-phosphate [extracellular space] <-> D-Glucosamine 6-phosphate [cytosol] | several | - | - | -
Glycoaldehydye reversible transport | Glycolaldehyde [extracellular space] <-> Glycolaldehyde [cytosol] | several | - | - | -
glucose transport (uniport) | D-Glucose [extracellular space] -> D-Glucose [cytosol] | several | - | COBRAProtein184 or COBRAProtein189 | -
L-glutamine reversible transport via proton symport | H+ [extracellular space] + L-Glutamine [extracellular space] <-> H+ [cytosol] + L-Glutamine [cytosol] | several | - | COBRAProtein131 or COBRAProtein129 or COBRAProtein138 or COBRAProtein128 | -
L-glutamate transport via proton symport, reversible | H+ [extracellular space] + L-Glutamate [extracellular space] <-> H+ [cytosol] + L-Glutamate [cytosol] | several | - | COBRAProtein131 or COBRAProtein129 or COBRAProtein143 or COBRAProtein128 or COBRAProtein189 | -
glycine reversible transport via proton symport | H+ [extracellular space] + Glycine [extracellular space] <-> H+ [cytosol] + Glycine [cytosol] | several | - | COBRAProtein131 or COBRAProtein129 or COBRAProtein88 or COBRAProtein128 or COBRAProtein196 | -
guanosine transport in via proton symport | H+ [extracellular space] + Guanosine [extracellular space] -> H+ [cytosol] + Guanosine [cytosol] | several | - | - | -
oxidized glutathione irreversible uniport | Oxidized glutathione [extracellular space] -> Oxidized glutathione [cytosol] | several | - | - | -
glutathione transport | Reduced glutathione [extracellular space] -> Reduced glutathione [cytosol] | several | - | COBRAProtein199 | -
guanine reversible transport via proton symport | H+ [extracellular space] + Guanine [extracellular space] <-> H+ [cytosol] + Guanine [cytosol] | several | - | COBRAProtein119 or COBRAProtein120 | -
Hexadecanoate (n-C16:0) transport in via uniport | Hexadecanoate [extracellular space] <-> Hexadecanoate [cytosol] | several | - | - | -
hexadecenoate (n-C16:1) transport in via uniport | Hexadecenoate [extracellular space] <-> Hexadecenoate [cytosol] | several | - | - | -
L-histidine reversible transport via proton symport | H+ [extracellular space] + L-Histidine [extracellular space] <-> H+ [cytosol] + L-Histidine [cytosol] | several | - | COBRAProtein129 or COBRAProtein138 or COBRAProtein128 | -
hypoxanthine reversible transport via proton symport | H+ [extracellular space] + Hypoxanthine [extracellular space] <-> H+ [cytosol] + Hypoxanthine [cytosol] | several | - | - | -
Indoleacetaldehyde transport (extracellular) | Indole-3-acetaldehyde [cytosol] <-> Indole-3-acetaldehyde [extracellular space] | several | - | - | -
L-isoleucine reversible transport via proton symport | H+ [extracellular space] + L-Isoleucine [extracellular space] <-> H+ [cytosol] + L-Isoleucine [cytosol] | several | - | COBRAProtein129 or COBRAProtein128 | -
inosine transport in via proton symport | H+ [extracellular space] + Inosine [extracellular space] -> H+ [cytosol] + Inosine [cytosol] | several | - | - | -
inositol transport in via proton symport | H+ [extracellular space] + myo-Inositol [extracellular space] -> H+ [cytosol] + myo-Inositol [cytosol] | several | - | COBRAProtein214 | -
L-leucine reversible transport via proton symport | H+ [extracellular space] + L-Leucine [extracellular space] <-> H+ [cytosol] + L-Leucine [cytosol] | several | - | COBRAProtein129 or COBRAProtein138 or COBRAProtein128 | -
L-lactate reversible transport via proton symport | H+ [extracellular space] + L-Lactate [extracellular space] -> H+ [cytosol] + L-Lactate [cytosol] | several | - | COBRAProtein218 | - Closed in the default model.
(S)-Lactate permease | L-Lactate [extracellular space] <-> L-Lactate [cytosol] | several | - | COBRAProtein218 | -
L-lysine reversible transport via proton symport | H+ [extracellular space] + L-Lysine [extracellular space] <-> H+ [cytosol] + L-Lysine [cytosol] | several | - | COBRAProtein128 or COBRAProtein219 | -
L-malate reversible transport via proton symport | H+ [extracellular space] + L-Malate [extracellular space] <-> H+ [cytosol] + L-Malate [cytosol] | several | - | - | -
alpha-ketoglutarate/malate transporter | 2-Oxoglutarate [cytosol] + L-Malate [extracellular space] <-> L-Malate [cytosol] + 2-Oxoglutarate [extracellular space] | several | - | - | -
2-oxoglutarate reversible transport via symport | H+ [extracellular space] + 2-Oxoglutarate [extracellular space] <-> H+ [cytosol] + 2-Oxoglutarate [cytosol] | several | - | - | -
maltose transport in via proton symport | H+ [extracellular space] + Maltose [extracellular space] -> H+ [cytosol] + Maltose [cytosol] | several | - | COBRAProtein220 | -
D-mannose transport in via proton symport | H+ [extracellular space] + D-Mannose [extracellular space] -> H+ [cytosol] + D-Mannose [cytosol] | several | - | COBRAProtein184 | -
L-methionine reversible transport via proton symport | H+ [extracellular space] + L-Methionine [extracellular space] <-> H+ [cytosol] + L-Methionine [cytosol] | several | - | COBRAProtein223 or COBRAProtein222 or COBRAProtein129 or COBRAProtein138 or COBRAProtein128 or COBRAProtein224 or COBRAProtein225 | -
S-methylmethionine permease | H+ [extracellular space] + S-Methyl-L-methionine [extracellular space] -> H+ [cytosol] + S-Methyl-L-methionine [cytosol] | several | - | COBRAProtein138 | -
sodium proton antiporter (H:NA is 1:1) | H+ [extracellular space] + Sodium [cytosol] <-> H+ [cytosol] + Sodium [extracellular space] | several | - | COBRAProtein233 | -
nmntp | H+ [extracellular space] + Nicotinamide D-ribonucleotide [extracellular space] -> H+ [cytosol] + Nicotinamide D-ribonucleotide [cytosol] | several | - | - | -
Octadecanoate (n-C18:0) transport in via uniport | octadecanoate [extracellular space] <-> octadecanoate [cytosol] | several | - | - | -
orntithine reversible transport in via proton symport | H+ [extracellular space] + Ornithine [extracellular space] <-> H+ [cytosol] + Ornithine [cytosol] | several | - | COBRAProtein128 or COBRAProtein143 | -
L-phenylalanine reversible transport via proton symport | H+ [extracellular space] + L-Phenylalanine [extracellular space] <-> H+ [cytosol] + L-Phenylalanine [cytosol] | several | - | COBRAProtein129 or COBRAProtein128 | -
Pantothenate reversible transport via proton symport | H+ [extracellular space] + (R)-Pantothenate [extracellular space] <-> H+ [cytosol] + (R)-Pantothenate [cytosol] | several | - | COBRAProtein163 | -
L-proline reversible transport via proton symport | H+ [extracellular space] + L-Proline [extracellular space] <-> H+ [cytosol] + L-Proline [cytosol] | several | - | COBRAProtein88 or COBRAProtein128 or COBRAProtein196 | -
riboflavin transport in via proton symport | Riboflavin [extracellular space] + H+ [extracellular space] -> H+ [cytosol] + Riboflavin [cytosol] | several | - | - | -
L-sorbitol transport via passive diffusion | L-Sorbitol [extracellular space] <-> L-Sorbitol [cytosol] | several | - | - | -
L-serine reversible transport via proton symport | H+ [extracellular space] + L-Serine [extracellular space] <-> H+ [cytosol] + L-Serine [cytosol] | several | - | COBRAProtein131 or COBRAProtein129 or COBRAProtein138 or COBRAProtein143 or COBRAProtein128 | -
L-sorbose reversible transport | L-Sorbose [extracellular space] <-> L-Sorbose [cytosol] | several | - | - | -
succinate transport via proton symport | H+ [extracellular space] + Succinate [extracellular space] <-> H+ [cytosol] + Succinate [cytosol] | several | - | - | -
thymidine transport in via proton symport | H+ [extracellular space] + Thymidine [extracellular space] -> H+ [cytosol] + Thymidine [cytosol] | several | - | - | -
Thiamine transport in via proton symport | H+ [extracellular space] + Thiamine [extracellular space] -> H+ [cytosol] + Thiamine [cytosol] | several | - | COBRAProtein262 | -
L-threonine reversible transport via proton symport | H+ [extracellular space] + L-Threonine [extracellular space] <-> H+ [cytosol] + L-Threonine [cytosol] | several | - | COBRAProtein129 or COBRAProtein138 or COBRAProtein128 | -
thymine reversible transport via proton antiport | H+ [extracellular space] + Thymine [cytosol] <-> H+ [cytosol] + Thymine [extracellular space] | several | - | - | -
trehalose transport in via proton symporter | Trehalose [extracellular space] + H+ [extracellular space] -> H+ [cytosol] + Trehalose [cytosol] | several | - | - | -
L-tryptophan reversible transport via proton symport | H+ [extracellular space] + L-Tryptophan [extracellular space] <-> H+ [cytosol] + L-Tryptophan [cytosol] | several | - | COBRAProtein129 or COBRAProtein128 | -
L-tyrosine reversible transport via proton symport | H+ [extracellular space] + L-Tyrosine [extracellular space] <-> H+ [cytosol] + L-Tyrosine [cytosol] | several | - | COBRAProtein129 or COBRAProtein128 | -
uracil transport in via proton symport | H+ [extracellular space] + Uracil [extracellular space] -> H+ [cytosol] + Uracil [cytosol] | several | - | COBRAProtein269 | -
uridine transport in via proton symport | H+ [extracellular space] + Uridine [extracellular space] -> H+ [cytosol] + Uridine [cytosol] | several | - | COBRAProtein123 or COBRAProtein269 | -
L-valine reversible transport via proton symport | H+ [extracellular space] + L-Valine [extracellular space] <-> H+ [cytosol] + L-Valine [cytosol] | several | - | COBRAProtein129 or COBRAProtein128 | -
xanthine reversible transport | Xanthine [extracellular space] <-> Xanthine [cytosol] | several | - | - | -
xanthosine transport in via proton symport | H+ [extracellular space] + Xanthosine [extracellular space] -> H+ [cytosol] + Xanthosine [cytosol] | several | - | - | -
D-xylose reversible transport | D-Xylose [extracellular space] <-> D-Xylose [cytosol] | several | - | - | -
Xylitol transport via passive diffusion | Xylitol [extracellular space] <-> Xylitol [cytosol] | several | - | - | -
zymosterol reversible transport | zymosterol [extracellular space] <-> zymosterol [cytosol] | several | - | COBRAProtein110 | -
2-Methylbutanal transport (extracellular) | 2-Methylbutanal [cytosol] <-> 2-Methylbutanal [extracellular space] | several | - | - | -
2-methyl-1-butanol transport (extracellular) | 2-methyl-1-butanol [cytosol] <-> 2-methyl-1-butanol [extracellular space] | several | - | - | -
2-methylpropanal transport (extracellular) | 2-methylpropanal [cytosol] <-> 2-methylpropanal [extracellular space] | several | - | - | -
2-phenylethanol reversible transport | 2-Phenylethanol [extracellular space] <-> 2-Phenylethanol [cytosol] | several | - | - | -
2-Isopropylmalate transport, diffusion | 3-Carboxy-3-hydroxy-4-methylpentanoate [cytosol] <-> 3-Carboxy-3-hydroxy-4-methylpentanoate [extracellular space] | several | - | - | -
3-methylbutanal transport (extracellular) | 3-Methylbutanal [cytosol] <-> 3-Methylbutanal [extracellular space] | several | - | - | -
3mop reversible trasport | (S)-3-Methyl-2-oxopentanoate [extracellular space] <-> (S)-3-Methyl-2-oxopentanoate [cytosol] | several | - | - | -
4-Aminobenzoate mitochondrial transport via diffusion | 4-Aminobenzoate [cytosol] <-> 4-Aminobenzoate [extracellular space] | several | - | - | -
(R,R)-butanediol transport | BDOH [cytosol] <-> BDOH [extracellular space] | several | - | - | -
fecosterol reversible transport | fecosterol [extracellular space] <-> fecosterol [cytosol] | several | - | COBRAProtein110 | -
glycero-3-phospho-1-inositol transport (extracellular to cytosol) | sn-Glycero-3-phospho-1-inositol [extracellular space] <-> sn-Glycero-3-phospho-1-inositol [cytosol] | several | - | COBRAProtein185 | -
glyoxylate transport | Glyoxylate [cytosol] <-> Glyoxylate [extracellular space] | several | - | - | -
isoamyl alcohol transport (extracellular) | Isoamyl alcohol [cytosol] <-> Isoamyl alcohol [extracellular space] | several | - | - | -
isobutyl alcohol transport (extracellular) | Isobutyl alcohol [cytosol] <-> Isobutyl alcohol [extracellular space] | several | - | - | -
Tryptophol transport (extracellular | Indole-3-ethanol [cytosol] <-> Indole-3-ethanol [extracellular space] | several | - | - | -
lanosterol reversible transport | Lanosterol [extracellular space] <-> Lanosterol [cytosol] | several | - | COBRAProtein110 | -
Nicotinic acid transport | Nicotinate [extracellular space] <-> Nicotinate [cytosol] | several | - | COBRAProtein307 | -
NADP transporter | NADP [cytosol] <-> NADP [extracellular space] | several | - | - | -
N,N-bisformyl-dityrosine transport (extracellular) | N,N-bisformyl-dityrosine [cytosol] -> N,N-bisformyl-dityrosine [extracellular space] | several | - | COBRAProtein308 | -
ammonia transport (efflux, cytosol to extracellular) | Ammonium [cytosol] -> Ammonium [extracellular space] | several | - | COBRAProtein309 | -
Oxaloacetate transport | Oxaloacetate [cytosol] <-> Oxaloacetate [extracellular space] | several | 5.3.2.2 | - | -
Phenylacetaldehyde transport (extracellular) | Phenylacetaldehyde [cytosol] <-> Phenylacetaldehyde [extracellular space] | several | - | - | -
sulfite transport (efflux, cytosol to extracellular) | Sulfite [cytosol] -> Sulfite [extracellular space] | several | - | COBRAProtein313 | -
spermine transport via proton antiport irreversible | H+ [cytosol] + Spermine [extracellular space] -> H+ [extracellular space] + Spermine [cytosol] | several | - | COBRAProtein310 or COBRAProtein311 or COBRAProtein314 | -
fatty acid transport | tetradecanoate [extracellular space] <-> tetradecanoate [cytosol] | several | - | - | -
sulfur diffusion | Sulfur [extracellular space] -> Sulfur [cytosol] | several | - | - | -
Nitrate permease | Nitrate [extracellular space] -> Nitrate [cytosol] | several | - | - | -
acp permease | acyl carrier protein [extracellular space] -> acyl carrier protein [cytosol] | several | - | - | -
chitin permease | Chitin (monomer) [extracellular space] <-> Chitin (monomer) [cytosol] | several | - | - | -
Chitosan permease | Chitosan [extracellular space] <-> Chitosan [cytosol] | several | - | - | -
(R)-Lactate permease | D-Lactate [extracellular space] <-> D-Lactate [cytosol] | several | - | COBRAProtein218 | -
Growth | Biomass [cytosol] -> Biomass [extracellular space] | several | - | - | -
D-mannitol transport via passive diffusion | D-Mannitol [extracellular space] <-> D-Mannitol [cytosol] | several | - | - | -
Methanol extracellular transport | Methanol [cytosol] <-> Methanol [extracellular space] | several | - | - | -
L-arabinitol transport via passive diffusion | L-Arabinitol [extracellular space] <-> L-Arabinitol [cytosol] | several | - | - | -
allantoin irreversible uniport | Allantoin [extracellular space] -> Allantoin [cytosol] | several | - | COBRAProtein137 or COBRAProtein307 or COBRAProtein269 | -
CO2 transporter via diffusion | CO2 [cytosol] -> CO2 [extracellular space] | several | - | - | -
D-lactate transport via proton symport | H+ [extracellular space] + D-Lactate [extracellular space] -> H+ [cytosol] + D-Lactate [cytosol] | several | - | COBRAProtein218 | - Closed in the default model.
ethanol reversible transport | Ethanol [cytosol] -> Ethanol [extracellular space] | several | - | - | -
iron (II) transport | Fe2+ [extracellular space] -> Fe2+ [cytosol] | several | - | COBRAProtein771 or COBRAProtein770 | -
formate transport via diffusion | Formate [extracellular space] <-> Formate [cytosol] | several | - | - | -
H2O transport via diffusion | H2O [cytosol] -> H2O [extracellular space] | several | - | COBRAProtein813 | -
ammonia reversible transport | Ammonium [extracellular space] -> Ammonium [cytosol] | several | - | COBRAProtein856 or COBRAProtein857 | -
o2 transport (diffusion) | Oxygen [extracellular space] -> Oxygen [cytosol] | several | - | - | -
Octadecenoate (n-C18:1) transport in via uniport | octadecenoate [extracellular space] <-> octadecenoate [cytosol] | several | - | - | -
phosphate reversible transport via symport | Phosphate [extracellular space] + H+ [extracellular space] <-> H+ [cytosol] + Phosphate [cytosol] | several | - | COBRAProtein621 or COBRAProtein891 or COBRAProtein890 | -
D-sorbitol transport via passive diffusion | D-Sorbitol [extracellular space] <-> D-Sorbitol [cytosol] | several | - | - | -
sulfate irreversible uniport | Sulfate [extracellular space] -> Sulfate [cytosol] | several | - | COBRAProtein934 or COBRAProtein935 | -
H+ diffusion | H+ [cytosol] -> H+ [extracellular space] | several | - | - | -
D-arabinitol transport via passive diffusion | D-Arabitol [cytosol] -> D-Arabitol [extracellular space] | several | - | - | -
FAB transport | fab [cytosol] -> fab [extracellular space] | several | - | - | -
ROL transport | rol [cytosol] -> rol [extracellular space] | several | - | - | - Closed in the default model.
L-rhamnose transport | L-rhamnose [extracellular space] <-> L-rhamnose [cytosol] | several | - | - | -
pyruvate transport in via proton symport | H+ [extracellular space] + Pyruvate [extracellular space] -> H+ [cytosol] + Pyruvate [cytosol] | several | - | COBRAProtein218 | - Closed in the default model.
Pyruvate exchange, diffusion | Pyruvate [cytosol] -> Pyruvate [extracellular space] | several | - | COBRAProtein218 | -
urea reversible transport via proton symport (2 H+) | 2 H+ [extracellular space] + Urea [extracellular space] <-> 2 H+ [cytosol] + Urea [cytosol] | several | - | COBRAProtein270 | -
Urea transport via facilitate diffusion | Urea [cytosol] -> Urea [extracellular space] | several | - | COBRAProtein270 or COBRAProtein495 or COBRAProtein496 or COBRAProtein497 | - Closed in the default model.
glycerol transport via symport | H+ [extracellular space] + Glycerol [extracellular space] -> H+ [cytosol] + Glycerol [cytosol] | several | - | COBRAProtein306 | - Closed in the default model.
glycerol transport via channel | Glycerol [cytosol] <-> Glycerol [extracellular space] | several | - | COBRAProtein799 or COBRAProtein800 or COBRAProtein801 | -
putrescine transport in via proton antiport, irreversible | H+ [cytosol] + Putrescine [extracellular space] -> H+ [extracellular space] + Putrescine [cytosol] | several | - | COBRAProtein310 or COBRAProtein311 | -
putrescine excretion (cytosol to extracellular) | Putrescine [cytosol] -> Putrescine [extracellular space] | several | - | COBRAProtein312 | - Closed in the default model.
spermidine transport in via proton antiport | H+ [cytosol] + Spermidine [extracellular space] -> H+ [extracellular space] + Spermidine [cytosol] | several | - | COBRAProtein310 or COBRAProtein311 | -
spermidine excretion (cytosol to extracellular) | Spermidine [cytosol] -> Spermidine [extracellular space] | several | - | COBRAProtein312 | - Closed in the default model.

Genes: COBRAProtein88, COBRAProtein89, COBRAProtein110, COBRAProtein118, COBRAProtein119, COBRAProtein120, COBRAProtein123, COBRAProtein131, COBRAProtein129, COBRAProtein128, COBRAProtein130, COBRAProtein137, COBRAProtein138, COBRAProtein143, COBRAProtein148, COBRAProtein163, COBRAProtein166, COBRAProtein184, COBRAProtein185, COBRAProtein189, COBRAProtein196, COBRAProtein199, COBRAProtein214, COBRAProtein218, COBRAProtein219, COBRAProtein220, COBRAProtein223, COBRAProtein222, COBRAProtein224, COBRAProtein225, COBRAProtein233, COBRAProtein262, COBRAProtein269, COBRAProtein270, COBRAProtein306, COBRAProtein307, COBRAProtein308, COBRAProtein309, COBRAProtein310, COBRAProtein311, COBRAProtein312, COBRAProtein313, COBRAProtein314, COBRAProtein495, COBRAProtein496, COBRAProtein497, COBRAProtein771, COBRAProtein770, COBRAProtein799, COBRAProtein800, COBRAProtein801, COBRAProtein813, COBRAProtein856, COBRAProtein857, COBRAProtein621, COBRAProtein891, COBRAProtein890, COBRAProtein934, COBRAProtein935, COBRAProtein1008